Organism: Bacillus subtilis (strain 168)

Sub-pathway: (R,R)-butane-2,3-diol from pyruvate
Step 1 of 3: Acetolactate synthase, gene alsS (BSU36010), UniProt Q04789, EC 2.2.1.6
  2 pyruvate + H(+) = (2S)-2-acetolactate + CO2 [RHEA:25249]
  Cofactors: Mg(2+), thiamine diphosphate
Step 2 of 3: Alpha-acetolactate decarboxylase, gene alsD (BSU36000), UniProt Q04777, EC 4.1.1.5
  (2S)-2-acetolactate + H(+) = (R)-acetoin + CO2 [RHEA:21580]
  Function: Converts acetolactate into acetoin, which can be excreted by the cells. This may be a mechanism for controlling the internal pH of cells in the stationary stage.

Pathway: (R,R)-butane-2,3-diol biosynthesis (polyol metabolism) in Bacillus subtilis (strain 168).
